Text mining of the figure suggests these Homo sapiens genes: TGFB1, LYN, FYN, SYK, CSK

Caption: Overlap in FcεRI, FcγRIII, and FcγRIIB signaling. IgE-bound multivalent antigen or IgG immune complexes induce FcεRI or FcγRIII/FcγRIIB crosslinking, respectively. These events lead to the swift activation of Src family kinases Lyn and Fyn. Both positively influence downstream signaling through Syk and LAT, but Lyn also produces negative feedback by phosphorylating ITIMs and by inducing the Csk recruitment via SH2 interactions with phosphorylated Cbp/PAG. Additionally, Fyn stimulates the PI3-K axis. Under FcεRI-driven signaling, Fyn activates STAT5, transcription factors that are required for mast cell survival (STAT5A) and cytokine production (STAT5B). Regulatory cytokines such as IL-10 and TGFβ1 can inhibit Fyn and STAT5 production, possibly through the induction of specific miRs.
Paper: The Fyn-STAT5 Pathway: A New Frontier in IgE- and IgG-Mediated Mast Cell Signaling. Nicholas A. Pullen, et al. Front Immunol. 2012;3:117. PMC3350083, Figure 1
Pathway figure: Overlap in FcERI, FcGRIII, and FcGRIIB signaling
